# flagellar hook-basal body complex protein FliE
KEGG ortholog K02408
Symbol: fliE

[Pathways]
* Flagellar assembly (map02040)

[Functional classification]
* KEGG Orthology (KO) > Brite Hierarchies > Protein families: signaling and cellular processes > Bacterial motility proteins
* Bacterial motility proteins > Flagellar system > Flagellar assembly proteins > Rod and hook

[Genes in model organisms]
* Escherichia coli K-12 MG1655: fliE
* Bacillus subtilis subsp. subtilis 168: fliE
* Pseudomonas aeruginosa PAO1: fliE

[Cross-references]
* COG: COG1677

[References]
* Elhadad D et al. Flagellin Is Required for Host Cell Invasion and Normal Salmonella Pathogenicity Island 1 Expression by Salmonella enterica Serovar Paratyphi A. Infect Immun 83:3355-68 (2015) doi:10.1128/IAI.00468-15
